clu (ZFIN:ZDB-GENE-040426-1774)
GO-CAM causal activity model. Organism: Danio rerio.

Annotated activities:
- clu acts causally upstream of or within regulation of neuron apoptotic process [mutant phenotype: PMID 25434681]